A compound

[Properties]
* Formula: C23H30N7O9P
* Exact mass: 579.1843
* Mol weight: 579.50

[Reactions]
* N-Acetyl-N6,O-didemethylpuromycin-5'-phosphate + S-Adenosyl-L-methionine <=> this compound + S-Adenosyl-L-homocysteine (R05674, EC 2.-.-.-)
* this compound <=> N-Acetyl-O-demethylpuromycin (R05675)

[Pathways]
* Biosynthesis of various antibiotics (map00998)
* Metabolic pathways (map01100)
* Biosynthesis of secondary metabolites (map01110)

[Modules]
* Puromycin biosynthesis, ATP => puromycin (M00889)

Name of this compound: N-Acetyl-O-demethylpuromycin-5'-phosphate
KEGG compound C07030

[Cross-references]
* PubChem: 9242
* ChEBI: 27883
* J-GLOBAL: J2.764.879G
